# GluR regulon

Organism: Thermotoga petrophila RKU-1
Source: RegPrecise 3
Regulator type: Transcription factor
Regulation mode: repressor
Size: 5 genes in 1 operons
Method: comparative genomics reconstruction; positions are relative to the first gene's start codon

Regulated operons:
Operon amyE-treE-treF-treG-gluR
  Site: ATTTGATTATAACGTCATTTAAT at -52 (score 6)
  amyE (Tpet_0953): extracellular alpha-amylase precursor
  treE (Tpet_0954): Trehalose ABC transporter, substrate-binding component
  treF (Tpet_0955): Trehalose ABC transporter, permease component 1
  treG (Tpet_0956): Trehalose ABC transporter, permease component 1
  gluR (Tpet_0957): Predicted regulator of glucose and trehalose utilization, ROK family

Biological process: Glucose utilization; Trehalose utilization
Effector: Glucose
Regulator family: ROK
Regulator locus tag: Tpet_0957
Regulog: GluR - Thermotogales
